Escherichia coli serotype O:177 O antigen biosynthesis

Organisms with evidence: Bacillus subtilis subsp. subtilis str. 168, Escherichia coli str. K-12 substr. MG1655, Staphylococcus aureus, Bacillus spizizenii str. W23, Escherichia coli
Source: MetaCyc
The source copy stores no step order; order and directions below are inferred from shared metabolites.

Reaction steps:
1. UDP-N-acetyl-α-D-glucosamine + di-trans,octa-cis-undecaprenyl phosphate => N-acetyl-α-D-glucosaminyldiphospho-ditrans,octacis-undecaprenol + UMP (EC 2.7.8.33; GLCNACPTRANS-RXN)
   enzyme: UDP-N-acetylglucosamine—undecaprenyl-phosphate N-acetylglucosaminephosphotransferase [Bacillus subtilis], encoded by tagO (BSU35530); inhibited by a tunicamycin; located in plasma membrane (sensu Gram-positive Bacteria)
   enzyme: UDP-N-acetylglucosamine—undecaprenyl-phosphate N-acetylglucosaminephosphotransferase [Escherichia coli], encoded by rfe (b3784); cofactors: Mg2+; activated by CHAPS; inhibited by a tunicamycin; located in inner membrane (sensu Gram-negative Bacteria), cell wall (sensu Gram-negative Bacteria)
   enzyme: UDP-N-acetylglucosamine—undecaprenyl-phosphate N-acetylglucosaminephosphotransferase [Staphylococcus aureus], encoded by tarO (X5EH87); inhibited by a tunicamycin
   enzyme: undecaprenyl-phosphate N-acetylglucosaminyl 1-phosphate transferase [Bacillus subtilis], encoded by tarO (Q3V4K4); inhibited by a tunicamycin
   enzyme: UDP-N-acetylglucosamine—undecaprenyl-phosphate N-acetylglucosaminephosphotransferase, gene not recorded
   enzyme: UDP-N-acetylglucosamine-undecaprenyl-phosphate N-acetylglucosaminephosphotransferase [Escherichia coli], encoded by wecA
2. UDP-N-acetyl-β-L-fucosamine + N-acetyl-α-D-glucosaminyldiphospho-ditrans,octacis-undecaprenol => alpha-L-FucNAc-(1->3)-alpha-D-GlcNAc-PP-Und + UDP + H+ (EC 2.4.1.-; RXN-22070)
   enzyme: UDP-L-FucNAc:alpha-D-GlcNAc-PP-Und alpha-(1,3)-N-acetyl-L-fucosaminyltransferase, gene not recorded
3. UDP-N-acetyl-β-L-fucosamine + alpha-L-FucNAc-(1->3)-alpha-D-GlcNAc-PP-Und => alpha-L-FucNAc-(1->3)-alpha-L-FucNAc-(1->3)-alpha-D-GlcNAc-PP-Und + UDP + H+ (EC 2.4.1.-; RXN-22225)
   enzyme: UDP-FucNAc:alpha-L-FucNAc-(1,3)-alpha-D-GlcNAc-PP-Und alpha-(1,3)-N-acetylfucosaminyltransferase, gene not recorded
4. dTDP-β-L-rhamnose + alpha-L-FucNAc-(1->3)-alpha-L-FucNAc-(1->3)-alpha-D-GlcNAc-PP-Und => dTDP + alpha-L-Rha-(1->3)-alpha-L-FucNAc-(1->3)-alpha-L-FucNAc-(1->3)-alpha-D-GlcNAc-PP-Und + H+ (EC 2.4.1.-; RXN-22226)
   enzyme: dTDP-Rha:alpha-L-FucNAc-(1,3)-alpha-L-FucNAc-(1,3)-alpha-D-GlcNAc-PP-Und alpha-(1,3)-rhamnosyltransaferase, gene not recorded
5. alpha-L-Rha-(1->3)-alpha-L-FucNAc-(1->3)-alpha-L-FucNAc-(1->3)-alpha-D-GlcNAc-PP-Und + H+ [out] => alpha-L-Rha-(1->3)-alpha-L-FucNAc-(1->3)-alpha-L-FucNAc-(1->3)-alpha-D-GlcNAc-PP-Und [out] + H+ (RXN-22227)
   enzyme: Escherichia coli O:177 antigen repeat unit flippase, gene not recorded
6. 2 alpha-L-Rha-(1->3)-alpha-L-FucNAc-(1->3)-alpha-L-FucNAc-(1->3)-alpha-D-GlcNAc-PP-Und => Escherichia coli serotype O:177 O antigen + di-trans,octa-cis-undecaprenyl diphosphate + H+ (EC 2.4.99.-; RXN-22228)
   enzyme: Escherichia coli O:177 antigen polymerase, gene not recorded
   follows step 4

Genes (4): tagO, rfe, tarO, wecA

Identifier: PWY-8244
Pathway class: O-Antigen Biosynthesis
Expected taxonomic range: Gammaproteobacteria
